ModelSEED biochemistry: EC 1.4.2

6 reactions.

taurine:ferricytochrome-c oxidoreductase (deaminating) (rxn01234): H2O + 2 Cytochrome c3+ + Taurine <=> NH3 + 2 Cytochrome c2+ + Sulfoacetaldehyde. EC 1.4.2.-; KEGG R01685
amine: (acceptor) oxidoreductase (deaminating) (rxn19151): H2O + Aliphatic-Amines + Cytochromes-C550-Ox <=> NH3 + 2 H+ + Aldehydes + Cytochromes-C550-Red. EC 1.4.2.-; MetaCyc AMINE-DEHYDROGENASE-RXN; also called amine dehydrogenase (cytochrome c); methylamine dehydrogenase; primary-amine dehydrogenase; primary-amine:(acceptor) oxidoreductase (deaminating); not balanced as written (CI:1)
amine: (acceptor) oxidoreductase (deaminating) (rxn19152): H2O + Aliphatic-Amines + Cytochromes-C550-Ox <=> NH3 + 2 H+ + Aldehydes + Cytochromes-C550-Red. EC 1.4.2.-; MetaCyc AMINE-DEHYDROGENASE-RXN; also called amine dehydrogenase (cytochrome c); methylamine dehydrogenase; primary-amine dehydrogenase; primary-amine:(acceptor) oxidoreductase (deaminating); not balanced as written (CI:1); obsolete duplicate of rxn19151
methylamine dehydrogenase (cytochrome c) (rxn22909): H2O + Alkylamines + 2 Cytochromes-C550-Ox <=> NH3 + 2 H+ + Aldehydes + 2 Cytochromes-C550-Red. EC 1.4.2.-; MetaCyc RXN-12442
Glycine:ferricytochrome-c oxidoreductase (deaminating) (rxn00267): H2O + Glycine + 2 Cytochrome c3+ <=> NH3 + Glyoxalate + 2 Cytochrome c2+. EC 1.4.2.1; KEGG R00364
glycine dehydrogenase (cytochrome) (rxn19856): H2O + Glycine + 2 Cytochromes-C-Oxidized <=> NH3 + Glyoxalate + 2 H+ + 2 Cytochromes-C-Reduced. EC 1.4.2.1; MetaCyc GLYCINE-DEHYDROGENASE-CYTOCHROME-RXN; also called glycine-cytochrome c reductase; glycine:ferricytochrome-c oxidoreductase (deaminating)